# spore coat protein D
KEGG ortholog K06327
Symbol: cotD

[Functional classification]
* KEGG Orthology (KO) > Not Included in Pathway or Brite > Unclassified: signaling and cellular processes > Cell growth

[Genes in model organisms]
* Bacillus subtilis subsp. subtilis 168: cotD

[References]
* Zheng LB and Losick R. Cascade regulation of spore coat gene expression in Bacillus subtilis. J Mol Biol 212:645-60 (1990) PMID:1691789
